MNXR100405: GPAM hs 18 2

Reaction: Alpha hs 18 2 (MNXM147430) + CoA (MNXM727276) = sn-glycerol 3-phosphate (MNXM66) + (9Z,12Z)-octadecadienoyl-CoA (MNXM735506)
Not balanced or not checked.
Compounds:
- Alpha hs 18 2 (MNXM147430; biggM:alpha_hs_18_2)
- CoA (MNXM727276; chebi:57287), C21H32N7O16P3S, charge -4, SMILES CC(C)(COP(=O)([O-])OP(=O)([O-])OC[C@H]1O[C@@H](N2C=NC3=C2N=CN=C3N)[C@H](O)[C@@H]1OP(=O)([O-])[O-])[C@@H](O)C(=O)NCCC(=O)NCCS
- sn-glycerol 3-phosphate (MNXM66; chebi:57597), C3H7O6P, charge -2, SMILES O=P([O-])([O-])OC[C@H](O)CO
- (9Z,12Z)-octadecadienoyl-CoA (MNXM735506; chebi:57383), C39H62N7O17P3S, charge -4, SMILES CCCCC/C=C\C/C=C\CCCCCCCC(=O)SCCNC(=O)CCNC(=O)[C@H](O)C(C)(C)COP(=O)([O-])OP(=O)([O-])OC[C@H]1O[C@@H](N2C=NC3=C2N=CN=C3N)[C@H](O)[C@@H]1OP(=O)([O-])[O-]

The same reaction in each source database:
- BiGG GPAM_hs_18_2 (GPAM hs 18 2): Coenzyme A + Alpha hs 18 2[c] = Glycerol 3-phosphate + Linoleic coenzyme A
